RPA complex
Homo sapiens, CORUM

RPA facilitates unwinding of dsDNA.

Synonyms: replication complex
Functions: DNA binding; DNA replication
Purification: cosedimentation through density gradient; chromatography technology
Reference: PMID 2833742

Subunits (3):
- RPA1 (replication protein A1): Replication protein A 70 kDa DNA-binding subunit
- RPA2 (replication protein A2): Replication protein A 32 kDa subunit
- RPA3 (replication protein A3): Replication protein A 14 kDa subunit
